# Module M58: phosphoenolpyruvate-dependent sugar phosphotransferase system

Organism: Bacillus subtilis subsp. subtilis str. 168
Source: Abasy Atlas
Method: natural decomposition of the regulatory network into locally independent modules

Genes:
- manA: mannose-6-phosphate isomerase ManA
- manP: PTS system mannose-specific EIIBCA component
- manR: transcriptional regulator ManR
- yjdF: hypothetical protein

Enriched processes: phosphoenolpyruvate-dependent sugar phosphotransferase system (GO:0009401, q = 7.0e-03)
